PDGFRB-SNX1A complex
Homo sapiens, CORUM

SNX1, SNX1A, and SNX2 were readily coimmunoprecipitated with PDGF receptors (beta isoform), while SNX4 was coimmunoprecipitated to a lesser extent. As with the insulin receptor and EGF receptor, no association was detectable between the PDGF receptor and SNX3. SNX1A is splice variant/isoform of SNX1;

Functions: platelet-derived growth factor receptor activity; platelet-derived growth factor receptor binding
Cell line: human SNX expressed in COS7 cells
Purification: coimmunoprecipitation; western blot
Reference: PMID 9819414

Subunits (2):
- PDGFRB (platelet derived growth factor receptor beta): Platelet-derived growth factor receptor beta
- SNX1 (sorting nexin 1): Sorting nexin-1
